# Transferred to 1.14.14.174
EC 1.14.13.116
Class: Oxidoreductases > Acting on paired donors, with incorporation or reduction of molecular oxygen > With NADH or NADPH as one donor, and incorporation of one atom of oxygen into the other donor

[Reactions in KEGG]
  Geranylhydroquinone + [Reduced NADPH---hemoprotein reductase] + Oxygen <=> 3''-Hydroxy-geranylhydroquinone + [Oxidized NADPH---hemoprotein reductase] + H2O (R09042)

[Comment]
  Transferred entry: geranylhydroquinone 3-hydroxylase. Now EC 1.14.14.174, geranylhydroquinone 3-hydroxylase.

[History]
  EC 1.14.13.116 created 2010, deleted 2020
